Pathway figure: HH signaling
Paper: Biochemical mechanisms of vertebrate hedgehog signaling. Jennifer H. Kong, et al. Development. 2019 May 15;146(10):dev166892. PMC6550017, Fig. 1
Candidate Homo sapiens genes, from OCR of the figure and alias matching: SMO, SUFU, EVC, GLI1

Caption: Overview of HH signaling. (A) HH signaling regulates a bi-functional transcription factor that can repress (GLI-R) or activate (GLI-A) the transcription of target genes. HH ligands bind and inhibit the function of their receptor PTCH, allowing SMO to adopt an active conformation. SMO transmits the HH signal across the membrane and antagonizes the function of two negative regulators, SUFU and PKA, which promote GLI-R formation. Consequently, full-length GLI proteins (GLI-FL) are converted to GLI-A. (B) All HH ligands are modified with a cholesteroyl group at their C termini, attached through an auto-proteolytic reaction catalyzed by the C-terminal domain, and a palmitoyl group at their N termini, attached by a membrane-bound O-acyltransferase. (C) Vertebrate HH signaling is associated with protein trafficking events at primary cilia. When the HH pathway is ‘off’ (left), PTCH is enriched in cilia and inhibits SMO. PKA and SUFU restrain GLI activity and promote its proteolysis into GLI-R. HH signaling is turned on in target cells (right) when HH ligands inhibit PTCH and induce its clearance from primary cilia. As a result, SMO is activated and accumulates in cilia in association with a scaffolding complex, the Ellis van Creveld (EvC) complex. Activated SMO antagonizes the inhibitory effect of PKA on the GLI proteins, leading to the dissociation of SUFU. Now, instead of being converted into GLI-R, GLI-FL can enter the nucleus and activate target gene transcription (GLI-A). The transition zone at the cilia base regulates receptor access to cilia, cilia tips form a compartment (marked by the kinesin KIF7) that regulates the GLI proteins, and the EvC complex scaffolds SMO signaling near the cilia base ().
